L-tryptophan biosynthesis in Anoxybacillus flavithermus (strain DSM 21510 / WK1)

Class: Amino-acid biosynthesis

Sub-pathway: L-tryptophan from chorismate
Step 5 of 5: Tryptophan synthase beta chain, gene trpB (Aflv_1105), UniProt B7GHQ9, EC 4.2.1.20
  (1S,2R)-1-C-(indol-3-yl)glycerol 3-phosphate + L-serine = D-glyceraldehyde 3-phosphate + L-tryptophan + H2O [RHEA:10532]
  Cofactors: pyridoxal 5'-phosphate
  Function: The beta subunit is responsible for the synthesis of L-tryptophan from indole and L-serine.
  Evidence for the pathway: by sequence model
